Pigment biosynthesis in Aspergillus terreus (strain NIH 2624 / FGSC A1156)

Class: Pigment biosynthesis

Member: Non-reducing polyketide synthase pgmA, gene pgmA, UniProt A0A1W7M1U5, EC 2.3.1.-
  Function: Non-reducing polyketide synthase; part of the gene cluster that mediates the biosynthesis of pleosporalin A, ascomycone A, as well as a third cryptic naphthoquinone derived pigment, all responsible for the coloration of conidia (PubMed:28471414, PubMed:35351612). The non-reducing polyketide synthase pgmA is responsible for the condensation of seven acetyl-CoA units to produce the cyclized heptaketide 3-acetonyl-1,6,8-trihydroxy-2-naphthaldehyde (PubMed:35351612). The pathway begins with the biosynthesis of the cyclized heptaketide 3-acetonyl-1,6,8-trihydroxy-2-naphthaldehyde by the NR-PKS pgmA. The C-6 hydroxyl group is further methylated by the O-methyltransferase pgmB to yield fusarubinaldehyde which is in turn oxidized by the cytochrome P450 monooxygenase pgmC at C-9. The C-1 hydroxyl group is then methylated spontaneously. Although pgmE, pgmD and pgmH are essential for the production of pleosporalin A, it is not the case for the 2 other final products and it remains difficult to assign a specific function to each enzyme. PgmF and pgmG seem not to be involved in pigment biosynthesis although they were regulated by the cluster-specific transcription factor pgmR (Probable) (PubMed:35351612).
  Evidence for the pathway: experimental (PMID:35351612)
Member: O-methyltransferase pgmB, gene pgmB, UniProt Q0CJD1, EC 2.1.1.-
  Function: O-methyltransferase; part of the gene cluster that mediates the biosynthesis of pleosporalin A, ascomycone A, as well as a third cryptic naphthoquinone derived pigment, all responsible for the coloration of conidia (PubMed:28471414, PubMed:35351612). Specifically methylates position C-6 of the pgmA product 3-acetonyl-1,6,8-trihydroxy-2-naphthaldehyde to yield fusarubinaldehyde (PubMed:35351612). The pathway begins with the biosynthesis of the cyclized heptaketide 3-acetonyl-1,6,8-trihydroxy-2-naphthaldehyde by the NR-PKS pgmA. The C-6 hydroxyl group is further methylated by the O-methyltransferase pgmB to yield fusarubinaldehyde which is in turn oxidized by the cytochrome P450 monooxygenase pgmC at C-9. The C-1 hydroxyl group is then methylated spontaneously. Although pgmE, pgmD and pgmH are essential for the production of pleosporalin A, it is not the case for the 2 other final products and it remains difficult to assign a specific function to each enzyme. PgmF and pgmG seem not to be involved in pigment biosynthesis although they were regulated by the cluster-specific transcription factor pgmR (Probable) (PubMed:35351612).
  Evidence for the pathway: experimental (PMID:35351612)
Member: Cytochrome P450 monooxygenase pgmC, gene pgmC, UniProt Q0CJD0, EC 1.-.-.-
  Cofactors: heme
  Location: Membrane; Single-pass membrane protein
  Function: Cytochrome P450 monooxygenase; part of the gene cluster that mediates the biosynthesis of pleosporalin A, ascomycone A, as well as a third cryptic naphthoquinone derived pigment, all responsible for the coloration of conidia (PubMed:28471414, PubMed:35351612). Involved in the oxidation of fusarubinaldehyde at C-9. PgmC has low substrate-specificity and is also able to use the pgmA product 3-acetonyl-1,6,8-trihydroxy-2-naphthaldehyde as a substrate (PubMed:35351612). The pathway begins with the biosynthesis of the cyclized heptaketide 3-acetonyl-1,6,8-trihydroxy-2-naphthaldehyde by the NR-PKS pgmA. The C-6 hydroxyl group is further methylated by the O-methyltransferase pgmB to yield fusarubinaldehyde which is in turn oxidized by the cytochrome P450 monooxygenase pgmC at C-9. The C-1 hydroxyl group is then methylated spontaneously. Although pgmE, pgmD and pgmH are essential for the production of pleosporalin A, it is not the case for the 2 other final products and it remains difficult to assign a specific function to each enzyme. PgmF and pgmG seem not to be involved in pigment biosynthesis although they were regulated by the cluster-specific transcription factor pgmR (Probable) (PubMed:35351612).
  Evidence for the pathway: experimental (PMID:35351612)
Member: Short chain dehydrogenase pgmD, gene pgmD, UniProt Q0CJC7, EC 1.1.1.-
  Function: Short chain dehydrogenase; part of the gene cluster that mediates the biosynthesis of pleosporalin A, ascomycone A, as well as a third cryptic naphthoquinone derived pigment, all responsible for the coloration of conidia (PubMed:28471414, PubMed:35351612). Essential for the production of pleosporalin A, but not the 2 other final products (PubMed:35351612). The pathway begins with the biosynthesis of the cyclized heptaketide 3-acetonyl-1,6,8-trihydroxy-2-naphthaldehyde by the NR-PKS pgmA. The C-6 hydroxyl group is further methylated by the O-methyltransferase pgmB to yield fusarubinaldehyde which is in turn oxidized by the cytochrome P450 monooxygenase pgmC at C-9. The C-1 hydroxyl group is then methylated spontaneously. Although pgmE, pgmD and pgmH are essential for the production of pleosporalin A, it is not the case for the 2 other final products and it remains difficult to assign a specific function to each enzyme. PgmF and pgmG seem not to be involved in pigment biosynthesis although they were regulated by the cluster-specific transcription factor pgmR (Probable) (PubMed:35351612).
  Evidence for the pathway: experimental (PMID:35351612)
Member: Methyltransferase pgmE, gene pgmE, UniProt Q0CJC6, EC 2.1.1.-
  Function: Methyltransferase; part of the gene cluster that mediates the biosynthesis of pleosporalin A, ascomycone A, as well as a third cryptic naphthoquinone derived pigment, all responsible for the coloration of conidia (PubMed:28471414, PubMed:35351612). Essential for the production of pleosporalin A, but not the 2 other final products (PubMed:35351612). The pathway begins with the biosynthesis of the cyclized heptaketide 3-acetonyl-1,6,8-trihydroxy-2-naphthaldehyde by the NR-PKS pgmA. The C-6 hydroxyl group is further methylated by the O-methyltransferase pgmB to yield fusarubinaldehyde which is in turn oxidized by the cytochrome P450 monooxygenase pgmC at C-9. The C-1 hydroxyl group is then methylated spontaneously. Although pgmE, pgmD and pgmH are essential for the production of pleosporalin A, it is not the case for the 2 other final products and it remains difficult to assign a specific function to each enzyme. PgmF and pgmG seem not to be involved in pigment biosynthesis although they were regulated by the cluster-specific transcription factor pgmR (Probable) (PubMed:35351612).
  Evidence for the pathway: experimental (PMID:35351612)
Member: FAD-linked oxidoreductase pgmH, gene pgmH, UniProt Q0CJC3, EC 1.1.1.-
  Cofactors: FAD
  Function: FAD-linked oxidoreductase; part of the gene cluster that mediates the biosynthesis of pleosporalin A, ascomycone A, as well as a third cryptic naphthoquinone derived pigment, all responsible for the coloration of conidia (PubMed:28471414, PubMed:35351612). Essential for the production of pleosporalin A, but not the 2 other final products (PubMed:35351612). The pathway begins with the biosynthesis of the cyclized heptaketide 3-acetonyl-1,6,8-trihydroxy-2-naphthaldehyde by the NR-PKS pgmA. The C-6 hydroxyl group is further methylated by the O-methyltransferase pgmB to yield fusarubinaldehyde which is in turn oxidized by the cytochrome P450 monooxygenase pgmC at C-9. The C-1 hydroxyl group is then methylated spontaneously. Although pgmE, pgmD and pgmH are essential for the production of pleosporalin A, it is not the case for the 2 other final products and it remains difficult to assign a specific function to each enzyme. PgmF and pgmG seem not to be involved in pigment biosynthesis although they were regulated by the cluster-specific transcription factor pgmR (Probable) (PubMed:35351612).
  Evidence for the pathway: experimental (PMID:35351612)
